Possible Homo sapiens genes, matched automatically to the figure's text: SOS1, SAMD9L, SET, SOS2

Caption: a UV-Vis spectrum of Pd(II) complex (2) calculated with ωB97X-D/SDD, 6-311 + G(d,p)//MN15/SDD, 6-31 G(d) in DMF (PCM). b Intermolecular SET from DPA* to Pd(II) complex (3) is a thermodynamically favored pathway. c LMCT after π → π* transition on complex 2 produces Pd(I) and DPA•+. d UV-Vis spectrum of Pd(0) complex (4) calculated with ωB97X-D/SDD, 6-311 + G(d,p)//MN15/SDD, 6-31 G(d) in DMA (PCM). e Calculation of the first singlet excited state of 4. f MLCT after π → π* transition on complex 4 produces Pd(I) and DPA•−. g Synthesis of DPAsphox. h UV-Vis spectra of DPAsphox in DMF. i Cyclic voltammogram and redox potential of DPAsphox. j 31P NMR studies of the mixture of Pd(0 or II) complex and DPAsphox. DPA 9,10-diphenylanthracene, SET single electron transfer, LMCT ligand-to-metal charge transfer, MLCT metal-to-ligand charge transfer, dppp 1,3-Bis(diphenylphosphino)propane, THF tetrahydrofuran, SCE saturated calomel electrode.
Paper: A visible-light activated secondary phosphine oxide ligand enabling Pd-catalyzed radical cross-couplings. Takahito Kuribara, et al. Nat Commun. 2022;13:4052. PMC9279477, F2
Pathway figure: Calculated excited states of Pd-DPAphos complexes and synthesis of DPAsphox (1)
